PTRH1 (peptidyl-tRNA hydrolase 1 homolog (S. cerevisiae))
Signalling relations curated in SPIKE. Organism: Homo sapiens.

- Interacts with: PRNP [PMID 18482256]